Kinetic measurements of one enzymatic reaction
Bacillus thermoproteolyticus: thermolysin (EC 3.4.24.27), npr (P00800). Source: Thermolysin: kinetic study with oligopeptides (PMID 4993757).
  forward direction; rate law Michaelis-Menten; pH 7, 40 °C; kcat/Km(Benzyloxycarbonyl-D-Ala-Gly-Gly-Leu-Ala) 1.8e+04 M^-1 s^-1, kcat 127.5 s^-1, concentration(unknown compound) 0.0004 mg/ml, Km(Benzyloxycarbonyl-D-Ala-Gly-Gly-Leu-Ala) 0.0071 M, concentration(Benzyloxycarbonyl-D-Ala-Gly-Gly-Leu-Ala) 0 to 0.025 M

Reaction: H2O + Benzyloxycarbonyl-D-Ala-Gly-Gly-Leu-Ala <-> Leu-Ala + Benzyloxycarbonyl-D-Ala-Gly-Gly (SABIO-RK)
MetaNetX Reaction: MNXR132398